Organism: Homo sapiens

Regulation collected from pathway and interaction resources:
- Signalling regulators without a cited paper, each acts on [this complex]: NODAL [CellPhoneDB]

Intercellular roles and location: cell surface, receptor, transmembrane

Target: ACVR1C+ACVR2B+CRIPTO
Identifier: complex of P13385_Q13705_Q8NER5